OptFlux repository model iCyh755: Pantothenate and CoA biosynthesis
Organism: an organism that the file does not name
10 reactions and 9 genes.
The model file names no subsystems; reactions are grouped by the subsystem or pathway that their identifiers have in BiGG, VMH, KEGG or MetaCyc, so a group may be only a fragment of its pathway.

reaction | equation | compartment | EC | gene rule | PMID
rxn00003: 2-Acetolactate pyruvate-lyase (carboxylating) | CO2 + ALCTT ⇌ 2 Pyruvate + H+ | cytosol | 2.2.1.6 | Cyan8802_4208 and Cyan8802_0929 and Cyan8802_3652 | -
rxn12510: ATP:pantothenate 4'-phosphotransferase | ATP + PAN → ADP + 4-phosphopantothenate | cytosol | 2.7.1.33 | Cyan8802_2997 | -
rxn09177: phosphopantothenate-cysteine ligase | CTP + L-Cysteine + 4-phosphopantothenate → PPi + CMP + (R)-4'-Phosphopantothenoyl-L-cysteine | cytosol | 6.3.2.5 | Cyan8802_2473 | -
rxn02341: N-[(R)-4'-Phosphopantothenoyl]-L-cysteine carboxy-lyase | H+ + (R)-4'-Phosphopantothenoyl-L-cysteine → CO2 + Phosphopantetheine | cytosol | 4.1.1.36 | Cyan8802_2473 | -
rxn02175: ATP:pantetheine-4'-phosphate adenylyltransferase | H+ + ATP + Phosphopantetheine ⇌ PPi + Dephospho-CoA | cytosol | 2.7.7.3 | Cyan8802_0627 | -
rxn00100: ATP:dephospho-CoA 3'-phosphotransferase | ATP + Dephospho-CoA → ADP + CoA | cytosol | 2.7.1.24 | Cyan8802_3605 | -
rxn12512: (R)-4'-Phosphopantothenate:L-cysteine ligase | ATP + L-Cysteine + 4-phosphopantothenate → PPi + AMP + (R)-4'-Phosphopantothenoyl-L-cysteine | cytosol | 6.3.2.5 | Cyan8802_2473 | -
rxn00898: 2,3-Dihydroxy-3-methylbutanoate hydro-lyase | 2,3-Dihydroxy-isovalerate → H2O + 3-Methyl-2-oxobutanoate | cytosol | 4.2.1.9 | Cyan8802_2999 | -
rxn00912: 5,10-Methylenetetrahydrofolate:3-methyl-2-oxobutanoate | H2O + 5-10-Methylenetetrahydrofolate + 3-Methyl-2-oxobutanoate → Tetrahydrofolate + 2-Dehydropantoate | cytosol | 2.1.2.11 | Cyan8802_4432 | -
rxn01790: (R)-Pantoate:NADP+ 2-oxidoreductase | H+ + NADPH + 2-Dehydropantoate → NADP + Pantoate | cytosol | 1.1.1.169 | - | -